MNXR156575: Lipopolysaccharide with a short O-antigenconsisting of 15 repeat unitsgroup O:6 14 export

Reaction: Periplasmic lipopolysaccharide group O:6 14 with a short O antigen polysaccharide (MNXM1092195) [side 1] = Periplasmic lipopolysaccharide group O:6 14 with a short O antigen polysaccharide (MNXM1092195) [side 2]
Mass and charge balanced. Transport between compartments.

The same reaction in each source database:
- BiGG EX_LPS6_14_ST_e (Lipopolysaccharide with a short O-antigenconsisting of 15 repeat unitsgroup O:6 14 export): Periplasmic lipopolysaccharide group O:6 14 with a short O antigen polysaccharide [model boundary] = Periplasmic lipopolysaccharide group O:6 14 with a short O antigen polysaccharide [extracellular]
- BiGG LPS6_14TST (Lipopolysaccharide with a short O-antigen consisting of 15 repeat units group O:6 14 lpt translocase via ATP binding cassette): Periplasmic lipopolysaccharide group O:6 14 with a short O antigen polysaccharide [extracellular] = Periplasmic lipopolysaccharide group O:6 14 with a short O antigen polysaccharide [periplasm]
